Organism: Homo sapiens
Source: HGNC, mainclass

Members (11):
- MARCHF1, MARCHF10, MARCHF11, MARCHF2, MARCHF3, MARCHF4, MARCHF5, MARCHF6, MARCHF7, MARCHF8, MARCHF9

Category: Membrane associated ring-CH-type fingers